MIBiG BGC0002265: atranorin

Organism: Stereocaulon alpinum (NCBI taxon 350623)
Biosynthetic class: PKS, Type I (ketide length 2500)
Locus: JAEUBA010000024.1, positions 288761-305833. Evidence linking the locus to the compound: Heterologous expression
Annotation: completeness unknown, quality questionable, entry retired (Missing gene annotations).

Compounds
- atranorin: C19H18O8, 374.1002 Da; class Cyclic polyketide; SMILES CC1=CC(=C(C(=C1C(=O)OC2=C(C(=C(C(=C2)C)O)C(=O)OC)C)O)C=O)O; bioactivity: anticancer at 5.0 µg/mL; structure evidence: Experimental values match with authentic standard [doi:10.1128/mbio.01111-21]; database ids npatlas:NPA017166, pubchem:68066

References: PMID 34154413, doi:10.1128/mBio.01111-21, doi:10.1128/mbio.01111-21, doi:10.1038/s41598-017-08225-1